# Inner membrane protein YedI (yedI, b1958, UniProt P46125)

Organism: Escherichia coli K-12 MG1655
General function: plasma membrane

## Gene Ontology
Function: integral component of membrane; plasma membrane